Ortholog: protein Tex
KEGG ortholog K06959
Symbol: tex

Functional classification:
* KEGG Orthology (KO) > Not Included in Pathway or Brite > Unclassified: genetic information processing > Transcription

Genes in model organisms:
* Escherichia coli K-12 MG1655: yhgF
* Bacillus subtilis subsp. subtilis 168: ydcI
* Pseudomonas aeruginosa PAO1: PA5201

Cross-references:
* COG: COG2183
